Pathway: AMP biosynthesis via de novo pathway
Organism: Streptococcus gordonii (strain Challis / ATCC 35105 / BCRC 15272 / CH1 / DL1 / V288)

Class: Purine metabolism

Sub-pathway: AMP from IMP
Step 1 of 2: Adenylosuccinate synthetase, gene purA (SGO_1989), UniProt A8AZM9, EC 6.3.4.4
  IMP + L-aspartate + GTP = N(6)-(1,2-dicarboxyethyl)-AMP + GDP + phosphate + 2 H(+) [RHEA:15753]
  Cofactors: Mg(2+)
  Location: Cytoplasm
  Function: Plays an important role in the de novo pathway of purine nucleotide biosynthesis. Catalyzes the first committed step in the biosynthesis of AMP from IMP.
  Evidence for the pathway: by sequence model
